Complex: MSL histone acetyltransferase complex
Organism: Homo sapiens
Complex Portal accession: CPX-815
Also called: Male-specific lethal complex; MOF:MSL1:MSL2:MSL3 complex; MYST1:MSL1:MSL2:MSL3 complex; KAT8:MSL1L1:MSL2:MSL3 complex; KAT8:MSL1:KIAA1585:MSL3 complex; KAT8:MSL1: MSL2L1:MSL3 complex; KAT8:MSL1: RNF184:MSL3 complex

Responsible for genome-wide H4K16 acetylation. Important for ATM-dependent cell cycle checkpoint control as well astranscriptional activation of Hox genes in coordination with the H3K4 methyltransferase, MLL. May achieve dosage compensation, equalizing the expression levels of X-chromosomal genes between males and females, by stochastic inactivation of one of the female X chromosomes.

Properties: Free KAT8 has little or no histone acetyltransferase activity.

Gene Ontology: nucleus (GO:0005634); MSL complex (GO:0072487); histone acetyltransferase activity (H4-K16 specific) (GO:0046972); proximal promoter sequence-specific DNA binding (GO:0000987); positive regulation of transcription, DNA-templated (GO:0045893)

Components:
1. MSL1 (Male-specific lethal 1 homolog, UniProt Q68DK7)
2. MSL3 (MSL complex subunit 3, UniProt Q8N5Y2)
3. KAT8 (Histone acetyltransferase KAT8, UniProt Q9H7Z6)
4. MSL2 (E3 ubiquitin-protein ligase MSL2, UniProt Q9HCI7)

Disease: Loss of acetylation at H4K16 is a common hallmark of human cancer. A variety of human tumor cell lines and primary tumors show significant hypoacetylation at H4K16. (MONDO:0004992): A malignant neoplasm in which new abnormal tissue grow by excessive cellular division and proliferation more rapidly than normal and continues to grow after the stimuli that initiated the new growth cease.
EC: 2.3.1.48
Rhea reactions: RHEA:45948
Reactome: R-HSA-3321834
PDB structures: 4B7Y, 2Y0M, 2Y0N, 4DNC, 4B86
hu.MAP: huMAP3_05936.1, huMAP3_03404.1, huMAP3_03334.1, huMAP3_08116.1
Evidence: physical interaction evidence used in manual assertion (ECO:0000353); intact:EBI-26434680
References: PMID 16227571, PMID 20018852, PMID 22547026